Automatic matches of the figure's words to Homo sapiens gene names (unchecked): TF, MAPK10, MAPK1, MAPK9, HMOX2, MAPK13, MAP2K3, MAPK12, MAPK11, TAOK2, MAPK14, MAPK8, MAPK3

Caption: Osmotic stress and ABA sensing and signaling. The Ca2+ channel OSCA1 may participate in osmosensing. The resulting Ca2+ signal may activate CPKs and CBLs-CIPKs. Eventually, SnRK2s are activated, which leads to ABA accumulation. ABA binds to PYLs, which then interact with and inhibit class A PP2Cs, resulting in the activation of SnRK2.2/3/6/7/8. The activated SnRK2s phosphorylate effector proteins including TFs (transcription factors), SLAC1 and RbohD/F. RbohD/F generates H2O2, which elicits a Ca2+ signal through GHR1. This Ca2+ signal activates CPKs and CBLs-CIPKs that also phosphorylate effector proteins such as SLAC1. In addition to Ca2+, ABA also induces the second messengers NO (nitric oxide), and PA (phosphatidic acid) and other phospholipids. NO inhibits SnRK2s and PYLs, and PA regulates proteins like Rbohs. Also depicted is ABA activation of a MAP kinase module. Components of the core ABA signaling pathway are colored in red. Arrows indicate activation, bars indicate inhibition, and dashed lines indicate postulated regulation.
Paper: Abiotic stress signaling and responses in plants. Jian-Kang Zhu. Cell. ;167(2):313-324. PMC5104190, Figure 3
Pathway figure: Osmotic stress and ABA sensing and signaling
